Organism: Alkaliphilus oremlandii (strain OhILAs) (Clostridium oremlandii (strain OhILAs))

Sub-pathway: 5-amino-1-(5-phospho-D-ribosyl)imidazole from N(2)-formyl-N(1)-(5-phospho-D-ribosyl)glycinamide
Step 2 of 2: Phosphoribosylformylglycinamidine cyclo-ligase, gene purM (Clos_0539), UniProt A8MLI7, EC 6.3.3.1
  2-formamido-N(1)-(5-O-phospho-beta-D-ribosyl)acetamidine + ATP = 5-amino-1-(5-phospho-beta-D-ribosyl)imidazole + ADP + phosphate + H(+) [RHEA:23032]
  Location: Cytoplasm
  Evidence for the pathway: by sequence model

Sub-pathway: 5-formamido-1-(5-phospho-D-ribosyl)imidazole-4-carboxamide from 5-amino-1-(5-phospho-D-ribosyl)imidazole-4-carboxamide (10-formyl THF route)
Step 1 of 1: Bifunctional purine biosynthesis protein PurH, gene purH (Clos_0541), UniProt A8MLI9, EC 2.1.2.3, 3.5.4.10
  (6R)-10-formyltetrahydrofolate + 5-amino-1-(5-phospho-beta-D-ribosyl)imidazole-4-carboxamide = 5-formamido-1-(5-phospho-D-ribosyl)imidazole-4-carboxamide + (6S)-5,6,7,8-tetrahydrofolate [RHEA:22192]
  IMP + H2O = 5-formamido-1-(5-phospho-D-ribosyl)imidazole-4-carboxamide [RHEA:18445]
  Evidence for the pathway: by sequence model

Sub-pathway: IMP from 5-formamido-1-(5-phospho-D-ribosyl)imidazole-4-carboxamide
Step 1 of 1: Bifunctional purine biosynthesis protein PurH, gene purH (Clos_0541), UniProt A8MLI9, EC 2.1.2.3, 3.5.4.10
  (6R)-10-formyltetrahydrofolate + 5-amino-1-(5-phospho-beta-D-ribosyl)imidazole-4-carboxamide = 5-formamido-1-(5-phospho-D-ribosyl)imidazole-4-carboxamide + (6S)-5,6,7,8-tetrahydrofolate [RHEA:22192]
  IMP + H2O = 5-formamido-1-(5-phospho-D-ribosyl)imidazole-4-carboxamide [RHEA:18445]
  Evidence for the pathway: by sequence model

Pathway: IMP biosynthesis via de novo pathway (purine metabolism) in Alkaliphilus oremlandii (strain OhILAs) (Clostridium oremlandii (strain OhILAs)).
